Working model for Nbs1 function and regulation in neocortex
A distinct response to endogenous DNA damage in the development of Nbs1-deficient cortical neurons. Rui Li, et al. Cell Res. 2012 May;22(5):859-872. PMC3343649, F7

Working model for Nbs1 function and regulation in neocortex. Endogenous DNA damage during rapid development of neocortical neurons activates ATM-Chk2 and ATR-Chk1 signaling. However, defective Nbs1 impairs ATR-Chk1 pathway rather than ATM-Chk2 signaling. ATM-Chk2 signaling in Nbs1-deficient neocortex activates p53-Hzf pathway and induces defective proliferation rather than apoptosis of neuroprogenitors, leading to microcephaly.

Candidate Homo sapiens genes, from OCR of the figure and alias matching: KLK10, ATM, ATR, ANTXR1, MMAB, SERPINA2, TP53, TP63, TP73, ZNF385A, RNF39
